Reactions and enzymes of one metabolic pathway
1. (3R)-3-hydroxyhexadecanoyl-[acp] + UDP-2-acetamido-3-amino-2,3-dideoxy-alpha-D-glucopyranose = UDP-2-acetamido-2,3-dideoxy-3-{[(3R)-3-hydroxyhexadecanoyl]amino}-alpha-D-glucopyranose + soluble [acyl-carrier protein]
   enzyme: acyl-[acyl-carrier protein]—UDP-2-acetamido-3-amino-2,3-dideoxy-alpha-D-glucopyranose N-acyltransferase (EC 2.3.1.305)
   note: natural substrates, generic, protein
   ids: MetaCyc RXN2B4Q-48
2. (3R)-3-hydroxydodecanoyl-[acp] + UDP-3-N-[(3R)-3-hydroxyhexanoyl]-alpha-3-amino-3-deoxy-D-glucosamine = UDP-2-N-[(3R)-3-hydroxydodecanoyl]-3-N-[(3R)-3-hydroxyhexanoyl]-alpha-3-amino-3-deoxy-D-glucosamine + soluble [acyl-carrier protein] + H+
   enzyme: UDP-3-O-(3-hydroxyacyl)glucosamine N-acyltransferase (EC 2.3.1.191) [Escherichia coli K-12 lpxD; Arabidopsis thaliana LPXD1]
   note: natural substrates, generic, protein
   ids: MetaCyc RXN2B4Q-50
3. UDP-2-acetamido-2,3-dideoxy-3-{[(3R)-3-hydroxyhexadecanoyl]amino}-alpha-D-glucopyranose + H2O = UDP-3-N-[(3R)-3-hydroxyhexanoyl]-alpha-3-amino-3-deoxy-D-glucosamine + acetate
   enzyme: UDP-3-O-acyl-N-acetylglucosamine deacetylase (EC 3.5.1.108) [Escherichia coli K-12 lpxC; Arabidopsis thaliana LPXC1, LPXC2, LPXC3, LPXC4, LPXC5]
   note: natural substrates
   ids: MetaCyc RXN2B4Q-49
4. UDP-2-N-[(3R)-3-hydroxydodecanoyl]-3-N-[(3R)-3-hydroxyhexanoyl]-alpha-3-amino-3-deoxy-D-glucosamine + H2O = lipid X (Brucella) + UMP + H+
   enzyme: UDP-2,3-diacylglucosamine diphosphatase (EC 3.6.1.54) [Escherichia coli K-12 lpxH]
   note: natural substrates
   ids: MetaCyc RXN2B4Q-51
5. lipid X (Brucella) + UDP-2-N-[(3R)-3-hydroxydodecanoyl]-3-N-[(3R)-3-hydroxyhexanoyl]-alpha-3-amino-3-deoxy-D-glucosamine = dephospho-lipid IVA (Brucella) + UDP + H+
   enzyme: lipid-A-disaccharide synthase (EC 2.4.1.182) [Escherichia coli K-12 lpxB; Arabidopsis thaliana LPXB]
   note: natural substrates
   ids: MetaCyc RXN2B4Q-52
6. dephospho-lipid IVA (Brucella) + ATP = lipid IVA (Brucella) + ADP + H+
   enzyme: tetraacyldisaccharide 4'-kinase (EC 2.7.1.130) [Escherichia coli K-12 lpxK; Arabidopsis thaliana LPXK]
   note: natural substrates
   ids: MetaCyc RXN2B4Q-53
Gene names in square brackets are Swiss-Prot proteins with that EC number.

Pathway: lipid IVA biosynthesis (2,3-diamino-2,3-dideoxy-D-glucopyranose-containing) (MetaCyc pathway; reactions matched in BKMS-react)